Pirmenol
KEGG drug group DG01381

Class
* Cardiovascular agent
* DG01653  Antiarrhythmics
* DG01652  Class I antiarrhythmic agent
* DG01649  Class Ia antiarrhythmic agent

Members
* D08394  Pirmenol (INN)
* D01785  Pirmenol hydrochloride hydrate (JAN)  <JP>
* D06517  Pirmenol hydrochloride (USAN)
